cystathionine beta-synthase (O-acetyl-L-serine)
EC 2.5.1.134
Class: Transferases > Transferring alkyl or aryl groups, other than methyl groups > Transferring alkyl or aryl groups, other than methyl groups (only sub-subclass identified to date)
Systematic name: O-acetyl-L-serine:L-homocysteine 2-amino-2-carboxyethyltransferase
Also called: MccB; O-acetylserine dependent cystathionine beta-synthase

Reaction
O-acetyl-L-serine + L-homocysteine = L-cystathionine + acetate

Reactions in KEGG
O-Acetyl-L-serine + L-Homocysteine <=> L-Cystathionine + Acetate (R10305)

Substrates
O-acetyl-L-serine; L-homocysteine

Products
L-cystathionine; acetate

Pathways
Cysteine and methionine metabolism (map00270)
Metabolic pathways (map01100)

Comment
A pyridoxal 5'-phosphate protein. The enzyme, purified from the bacterium Bacillus subtilis, also has a low activity with L-serine (cf. EC 4.2.1.22, cystathionine beta-synthase).

Orthologs
cystathionine beta-synthase (O-acetyl-L-serine) (mccA, K17216)

History
EC 2.5.1.134 created 2016

References
Hullo MF et al. Conversion of methionine to cysteine in Bacillus subtilis and its regulation. J Bacteriol 189:187-97 (2007) PMID:17056751
